Drug: Mometasone furoate and formoterol fumarate
KEGG drug D10295
Also called: Dulera (TN)

[Properties]
* Component: (Mometasone furoate | Mometasone furoate hydrate), (Formoterol fumarate | Formoterol fumarate hydrate)

[Efficacy]
* Antiasthmatic

[Diseases]
* Asthma

[Classification]
* Anatomical Therapeutic Chemical (ATC) classification > R RESPIRATORY SYSTEM > R03 DRUGS FOR OBSTRUCTIVE AIRWAY DISEASES > R03A ADRENERGICS, INHALANTS > R03AK Adrenergics in combination with corticosteroids or other drugs, excl. anticholinergics > R03AK09 Formoterol and mometasone
* USP drug classification > Respiratory Tract/Pulmonary Agents > Bronchodilator Combinations > Formoterol Fumarate/ Mometasone Furoate

[Comment]
* ATC code: R03AK09
* Product: D10295<US>

[Cross-references]
* CAS: 1609016-84-3
* PubChem: 163312326
